acetoacetyl-[acp]  (Acyl carrier protein, acpP, UniProt P0A6A8)

Organism: Escherichia coli K-12

Function
Carrier of the growing fatty acid chain in fatty acid biosynthesis.